Organism: Homo sapiens
EC: 1.3.8.9
Copies in the complex: 2

Function:
Active toward esters of long-chain and very long chain fatty acids such as palmitoyl-CoA, mysritoyl-CoA and stearoyl-CoA. Can accommodate substrate acyl chain lengths as long as 24 carbons, but shows little activity for substrates of less than 12 carbons.

Reactions catalysed:
Palmityl-CoA + electron-transfer flavoprotein => (2E)-Hexadecenoyl-CoA + Reduced electron-transfer flavoprotein

Enzyme or complex: Very long-chain specific acyl-CoA dehydrogenase, mitochondrial (ACADVL, UniProt P49748)